A compound

## Reactions
ATP + L-beta-Phenylalanine <=> Diphosphate + (3R)-beta-Phenylalanineadenylate (R13497, EC 6.2.1.78)
this compound + CoA <=> AMP + beta-Phenylalanoyl-CoA (R13498, EC 6.2.1.78)

This compound is [(3R)-beta-Phenylalanyl]adenylate.
KEGG compound C23032
Also called: (3R)-beta-Phenylalanyl adenylate
